Reaction: D-alanine (MNXM1105731) + 2 H(+) (MNXM1) + N-acetyl-D-glucosaminyl-N-acetylmuramoyl-L-alanyl-D-glutamyl-6-carboxy-L-lysine (MNXM732182) = N-Acetyl-D-glucosaminyl-N-acetylmuramoyl-L-Ala-D-glutamyl-6-carboxy-L-lysyl-D-alanine (MNXM727419) + H2O (WATER)
Mass and charge balanced.
Compounds:
- D-alanine (MNXM1105731; chebi:57416), C3H7NO2, charge 0, SMILES C[C@@H]([NH3+])C(=O)[O-]
- H(+) (MNXM1; mnx:PROTON), H, charge 1, SMILES [H+]
- N-acetyl-D-glucosaminyl-N-acetylmuramoyl-L-alanyl-D-glutamyl-6-carboxy-L-lysine (MNXM732182; metacycM:CPD-13360), C34H54N6O20, charge -2, SMILES CC(=O)N[C@@H]1[C@@H](OC(C)C(=O)N[C@@H](C)C(=O)N[C@H](CCC(=O)N[C@@H](CCCC([NH3+])C(=O)[O-])C(=O)[O-])C(=O)[O-])[C@H](O[C@@H]2O[C@H](CO)[C@@H](O)[C@H](O)[C@H]2NC(C)=O)[C@@H](CO)O[C@@H]1O
- N-Acetyl-D-glucosaminyl-N-acetylmuramoyl-L-Ala-D-glutamyl-6-carboxy-L-lysyl-D-alanine (MNXM727419; keggC:C04904), C37H61N7O21, charge 0, SMILES CC(=O)N[C@@H]1[C@@H](OC(C)C(=O)N[C@@H](C)C(=O)N[C@H](CCC(=O)N[C@@H](CCCC(N)C(=O)O)C(=O)N[C@H](C)C(=O)O)C(=O)O)[C@H](O[C@@H]2O[C@H](CO)[C@@H](O)[C@H](O)[C@H]2NC(C)=O)[C@@H](CO)O[C@@H]1O
- H2O (WATER; mnx:WATER), H2O, charge 0, SMILES [H]O[H]

The same reaction in each source database:
- MetaCyc: N-acetyl-D-glucosaminyl-N-acetylmuramoyl-L-alanyl-D-glutamyl-6-carboxy-L-lysyl-D-alanine + H2O => N-acetyl-D-glucosaminyl-N-acetylmuramoyl-L-alanyl-D-glutamyl-6-carboxy-L-lysine + D-alanine
- ModelSEED: H2O + N-Acetyl-D-glucosaminyl-N-acetylmuramoyl-L-Ala-D-glutamyl-6-carboxy- L-lysyl-D-alanine = D-Alanine + N-Acetyl-D-glucosaminyl-N-acetylmuramoyl-L-Ala-D-glutamyl-6-carboxy- L-lysine

Names: muramoyltetrapeptide carboxypeptidase; 3.4.17.13-RXN.c; L-lysyl-D-alanine carboxypeptidase; LD-carboxypeptidase; carboxypeptidase II; carboxypeptidase IIW; lysyl-D-alanine carboxypeptidase
EC numbers: 3.4.17.13 (muramoyltetrapeptide carboxypeptidase)
Source identifiers: MetaCyc 3.4.17.13-RXN, ModelSEED rxn18066
MetaNetX MNXR115457
